A KEGG ortholog group

[Functional classification]
* KEGG Orthology (KO) > Brite Hierarchies > Protein families: genetic information processing > Ubiquitin system
* Enzymes > 2. Transferases > 2.3  Acyltransferases > 2.3.2  Aminoacyltransferases > 2.3.2.27  RING-type E3 ubiquitin transferase
* Ubiquitin system > Ubiquitin ligases (E3) > Single Ring-finger type E3 > Other single Ring-finger type E3

This ortholog is protein neuralized.
KEGG ortholog K01931
Symbol: NEUR
EC: 2.3.2.27

[Genes in model organisms]
* Homo sapiens (human): NEURL1B, NEURL1
* Mus musculus (house mouse): Neurl1a, Neurl1b
* Drosophila melanogaster (fruit fly): neur
* Caenorhabditis elegans (nematode): F10D7.5
* Rattus norvegicus (rat): Neurl1b, Neurl1
* Danio rerio (zebrafish): neurl1b, neurl1aa, neurl1ab
* Oryza sativa japonica (Japanese rice): 4343310

[References]
* Rullinkov G et al. Neuralized-2: expression in human and rodents and interaction with Delta-like ligands. Biochem Biophys Res Commun 389:420-5 (2009) doi:10.1016/j.bbrc.2009.08.147
* He F et al. Structural and functional characterization of the NHR1 domain of the Drosophila neuralized E3 ligase in the notch signaling pathway. J Mol Biol 393:478-95 (2009) doi:10.1016/j.jmb.2009.08.020
